Umodl1 (MGI:MGI:1929785)
Organism: Mus musculus
Type: Gene Ontology causal activity model

Annotated activities:
- Umodl1 acts causally upstream of or within regulation of apoptotic process [direct assay: PMID 23190605]
- Umodl1 acts causally upstream of or within regulation of ovarian follicle development [direct assay: PMID 23190605]
- Umodl1 acts causally upstream of or within regulation of gene expression [direct assay: PMID 23190605]
- Umodl1 acts causally upstream of or within cellular response to gonadotropin-releasing hormone (occurs in oocyte; occurs in ovary) [direct assay: PMID 23190605]
- Umodl1 acts causally upstream of or within single fertilization [direct assay: PMID 23190605]
- Umodl1 acts causally upstream of or within multicellular organismal reproductive process [direct assay: PMID 23190605]
- Umodl1 acts causally upstream of or within adipose tissue development (results in development of ovary) [direct assay: PMID 23190605]
Other statements:
- Umodl1 (located in external side of plasma membrane) [direct assay: PMID 16026467]
- Umodl1 (located in extracellular region) [direct assay: PMID 16026467]